GMPPB: pathway-derived functional interactions
Reactome functional interaction network. Organism: Homo sapiens.

- GMPPB is functionally linked, without direction, to [same complex] GMPPA.